A KEGG ortholog group

The ortholog described above: Thumleimavirales DNA polymerase elongation subunit family B
KEGG ortholog K26639
